Cfap57 mouse PMID:36752199
Organism: Mus musculus
Type: Gene Ontology causal activity model

Activities:
1. activity of Cfap57 [PMID 36752199]
   occurs in: sperm flagellum [PMID 36752199]
   is causally upstream of or within axonemal dynein complex assembly [PMID 36752199]

2. activity of Cfap57 [PMID 36752199]
   is causally upstream of or within cilium organization [PMID 36752199]

3. activity of Cfap57 [PMID 36752199]
   is causally upstream of or within sperm flagellum assembly [PMID 36752199]

4. activity of Cfap57 [PMID 36752199]
   is causally upstream of or within single fertilization [PMID 36752199]

Gene products: Cfap57